suppressor of MAR1-1 protein
KEGG ortholog K12779
Symbol: SUM1

## Pathways
  Meiosis - yeast (map04113)

## Functional classification
  KEGG Orthology (KO) > Brite Hierarchies > Protein families: genetic information processing > Transcription factors
  Transcription factors > Eukaryotic type > Other transcription factors > Others

## Genes in model organisms
  Saccharomyces cerevisiae (budding yeast): SUM1

## References
  Pierce M et al. Sum1 and Ndt80 proteins compete for binding to middle sporulation element sequences that control meiotic gene expression. Mol Cell Biol 23:4814-25 (2003) doi:10.1128/MCB.23.14.4814-4825.2003
